an (R)-3-[(carboxylmethyl)amino]fatty acyl-[acp] (cpd48904) in ModelSEED biochemistry

formula C19H32N4O11PR3S, charge 0; SMILES *[NH2+][C@@H](COP(=O)([O-])OCC(C)(C)[C@@H](O)C(=O)NCCC(=O)NCCSC(=O)C[C@@H](*)[NH2+]CC(=O)[O-])C(*)=O

MetaCyc R-3-Carboxylmethylaminofattyacyl-ACP

Formed in:
- Glycine + a (2E)-unsaturated fatty acyl-[acp] <=> an (R)-3-[(carboxylmethyl)amino]fatty acyl-[acp] (rxn58211)
Consumed in:
- H2O + an (R)-3-[(carboxylmethyl)amino]fatty acyl-[acp] <=> H+ + ACP + a (3R)-3-[(carboxylmethyl)amino]fatty acid (rxn57592)